Relations of Homo sapiens BECN1 in Comparative Toxicogenomics Database, through Pathway Commons
Pathway Commons computed the links between genes from records about chemicals. Many just mean that two genes share a chemical or a treatment in the cited papers.

BECN1 catalyses a step that precedes the step catalysed by HMGCS2 [PMID 25943029, 27816970]; IL1B [PMID 22869613].
BECN1 changes the state of ATP5PF [PMID 15949477, 22869613]; BCL2 [PMID 17136320, 22869613]; BCR [PMID 22898604]; BID [PMID 19464277, 22869613, 23660334]; CASP3 [PMID 16917840, 19464277, 22842577, 22869613, 23660334, 25943029 and 2 more]; CASP7 [PMID 21184746]; HCAR2 [PMID 15929991, 25943029]; IL2 [PMID 22429591, 22869613]; MAP1LC3B [PMID 15331731, 16420522, 17683935, 17881280, 17935992, 17984323 and 13 more]; MMP2 [PMID 11929863, 17561096, 22869613]; PARP1 [PMID 21778691, 22869613, 24100277, 24875536, 25939952, 35123989]; PIK3C3 [PMID 18628207]; PRNP [PMID 19697239, 22869613]; PTK2 [PMID 16124896, 16917840, 17888894, 19464277, 22343715, 22440610 and 7 more]; SNCA [PMID 21778691]; TP53 [PMID 17136320, 22869613, 22886373].
BECN1 controls consumption of ethanol [PMID 22869613].
BECN1 controls expression of BCL2L1 [PMID 18628207]; CCN1 [PMID 34405320]; CTSD [PMID 34929507]; HMOX1 [PMID 35123989]; ICAM1 [PMID 24145604]; MAP1LC3B [PMID 24145604, 25301941]; MMP9 [PMID 24145604]; PARP1 [PMID 28063998]; PTGS2 [PMID 24145604]; SQSTM1 [PMID 35123989]; SREBF1 [PMID 25943029].
BECN1 controls production of 3-hydroxybutyric acid [PMID 25943029]; reactive oxygen species [PMID 22869613].
BECN1 has its expression controlled by ACVRL1 [PMID 34524572]; ADORA2A [PMID 30555576]; AHR [PMID 31676321]; AKT1 [PMID 31874162]; ATF4 [PMID 37976928]; ATG4A [PMID 29179951]; ATG5 [PMID 19748465, 28888487]; BCL9 [PMID 31112718]; CAMP [PMID 19748465]; CEBPB [PMID 19748465]; CFTR [PMID 19748465]; CREBBP [PMID 33097607]; DDIT4 [PMID 31059759, 37976928]; EIF2S1 [PMID 30266318]; EP300 [PMID 33097607]; FOXO1 [PMID 33146789]; FOXO3 [PMID 33127495, 33146789]; IGF1 [PMID 30726812]; KISS1 [PMID 32043704]; LGALS1 [PMID 30365942]; LRRK2; MAP3K5 [PMID 20929985]; MEG3 [PMID 34608745]; MIR21 [PMID 27107786, 34524572]; MIR26A1 [PMID 30402207].
BECN1 has its expression controlled by MMP9 [PMID 19748465]; MTOR [PMID 18628207]; NFE2L2 [PMID 37257343]; PARP1 [PMID 28263894]; PSEN1 [PMID 33096116]; PTEN [PMID 27107786]; RELA [PMID 28063998]; RHPN1-AS1; SESN2 [PMID 34405320]; SIRT1 [PMID 28263894]; SIRT3 [PMID 30555576]; SMAD4 [PMID 25268046]; SOD2 [PMID 18032788]; TFE3 [PMID 32439580]; TGFB1; TNF [PMID 31676321]; TP53 [PMID 23380477]; TSC2 [PMID 31676321]; WNT1 [PMID 30171970].
BECN1 has its state changed by ABCC1 [PMID 12018890, 23052202, 33070465]; ACHE [PMID 20190558, 30080993]; ADIPOQ [PMID 19081562, 21034808]; AKR1C3 [PMID 19010312, 20036328, 20525898, 21034808, 21910479]; AKR7A2 [PMID 20525898, 21910479]; ALB [PMID 11961005, 20525898]; ALOX5 [PMID 10698703, 20525898]; AOC3 [PMID 16081681, 20525898]; APP [PMID 12192006, 20525898, 24276282]; AQP9 [PMID 15336539, 16968895, 19100828, 23563754, 25953102, 33070465]; ATP7A [PMID 20525898, 29058724]; BCHE [PMID 20190558, 30080993]; BCL2 [PMID 19325567]; BMP15 [PMID 21034808, 22366471]; BMP2 [PMID 21034808, 23313114]; CAT [PMID 7491977, 9825118, 11297530, 11641398, 18930813, 19231354 and 7 more]; CES2 [PMID 8930175, 20190558]; CGA [PMID 19501113, 20378682, 21034808, 22451503]; CGB3 [PMID 8263139, 18191855, 19368227, 20130263, 21034808, 22429990 and 2 more]; CGB5 [PMID 8263139, 18191855, 19368227, 20130263, 21034808, 22429990 and 2 more]; CGB8 [PMID 8263139, 18191855, 19368227, 20130263, 21034808, 22429990 and 2 more]; COMT [PMID 15288375, 21034808]; CSF2 [PMID 20525898, 37871686]; CSF3 [PMID 22940758, 33070465]; CYP19A1 [PMID 9435150, 16024248, 16030167, 16054388, 16569475, 21034808 and 4 more].
BECN1 has its state changed by CYP1A1 [PMID 20525898, 21034808, 25061110, 31374317]; CYP1A2 [PMID 20525898, 25061110]; CYP2C19 [PMID 9714305, 21034808]; CYP2C9 [PMID 20525898, 25061110]; CYP2D6 [PMID 15625333, 16595712, 20190558, 20525898, 21241245, 25061110]; CYP2E1 [PMID 20525898, 25061110]; CYP3A4 [PMID 20525898, 25061110]; CYP4A11 [PMID 20525898, 25061110]; DCXR [PMID 20525898, 28595002]; ESR1 [PMID 16061840, 21034808]; ESRRA [PMID 20351196, 21034808]; FGF8 [PMID 21034808]; FGF9 [PMID 21034808, 22798350]; FLOT1 [PMID 22669515, 32061152]; FLOT2 [PMID 22669515, 32061152]; FSHB [PMID 8263139, 17028438, 18535249, 19081562, 19501113, 21034808 and 12 more]; GDF9 [PMID 21034808, 22366471]; GPX1 [PMID 8824885, 20525898]; HSD17B1 [PMID 16054388, 18855374, 21034808]; HSD17B12 [PMID 16166196, 17280614, 17641292, 21034808]; HSD17B2 [PMID 16054388, 21034808]; HSD17B4 [PMID 16054388, 21034808]; HSD17B7 [PMID 16054388, 21034808]; HTN3 [PMID 18975018, 20525898]; IAPP [PMID 20525898, 23793354].
BECN1 has its state changed by IFNG [PMID 20525898, 24518246]; IGF1 [PMID 17656051, 19081562, 20525898, 21034808, 21239528, 21315524 and 4 more]; IGF2 [PMID 21034808, 24055520]; IL13 [PMID 20525898, 24518246]; IL1B [PMID 10802230, 20525898]; INS [PMID 20525898, 22031853]; LHB [PMID 8263139, 19394185, 21034808, 23433069]; NAMPT [PMID 21034808, 23315983]; NQO1 [PMID 9343371, 15044633, 20525898]; PIK3C3 [PMID 18628207]; POR [PMID 20525898, 20561902, 21215309, 25061110, 27558805, 29058724]; PRDX1 [PMID 20525898]; PRKCD [PMID 20525898, 25523949]; PRL [PMID 2943108, 12650681, 21034808]; PRNP [PMID 17112476, 20525898]; SIRT6 [PMID 20525898, 36356655]; SLC2A1 [PMID 17064664, 33070465]; SLC45A4 [PMID 20525898, 29058724]; SNCA [PMID 20525898]; SOD1 [PMID 8824885, 20525898]; SOD2 [PMID 10464329, 11297530, 12538496, 16162655, 16910777, 18930813 and 5 more]; SULT1E1 [PMID 21034808]; TGFB1 [PMID 18635743, 21034808]; TNF [PMID 7534305, 9374527, 10802230, 12723939, 16030167, 19608869 and 3 more]; VEGFA [PMID 20525898, 31162603].
BECN1 is affected by (+)-Tetrandrine [PMID 25266202, 26822499, 30123091]; (-)-epigallocatechin 3-gallate [PMID 32512070]; (20S)-ginsenoside Rg3 [PMID 34423507]; (S)-ropivacaine [PMID 36193553]; 1,4-benzoquinone [PMID 29567065]; 17beta-estradiol; 2,2',5,5'-tetrachlorobiphenyl [PMID 29518472]; 2-(2-amino-3-methoxyphenyl)chromen-4-one [PMID 19748465, 34396909, 34439521]; 2-deoxy-D-glucose [PMID 26079942]; 2-hydroxyethyl methacrylate [PMID 28184909]; 3-methyladenine [PMID 16497721, 18619688, 20525898, 22322152, 22902833, 25110043 and 16 more]; 4-phenylbutyric acid [PMID 27511942, 33127495, 35398186, 36058351, 36700298]; 5-aza-2'-deoxycytidine [PMID 19577553]; 5-chloro-7-iodoquinolin-8-ol [PMID 36396104]; ABT-737 [PMID 18628207, 32061152]; AICA ribonucleotide [PMID 33070465]; Alisol B [PMID 20197400]; Alpinetin [PMID 31676321]; Arsenic [PMID 25304211, 31844926, 32645460, 33736254]; Arsenic Trioxide [PMID 16882451, 20200477, 21594580, 22519831, 25110043, 29035754 and 14 more]; Bisphenol B [PMID 34186270]; CCCP [PMID 24879156]; CGS-21680 [PMID 30555576]; CH-223191 [PMID 31676321]; Corynoxine B [PMID 30578841].
BECN1 is affected by FR900359 [PMID 37730182]; FREE Fe [PMID 34826546]; Iron [PMID 34826546]; L-ascorbic acid 2-phosphate [PMID 23111315]; LY294002 [PMID 30726812]; Lactic Acid [PMID 30851411]; Maprotiline [PMID 20503272]; N-acetyl-L-cysteine [PMID 20543569, 27106530, 28025121, 28063998, 28578026, 28600122 and 5 more]; N-methyl-4-phenylpyridinium [PMID 25017139]; N-methylnicotinate [PMID 30208301]; Nicotine [PMID 31926917]; Nonidet P-40 [PMID 26552463]; Plantamajoside [PMID 35350904]; Resveratrol [PMID 23088850, 23273518, 23680031, 26167810, 26936125, 26969377]; Rhein [PMID 31436023]; Rosiglitazone [PMID 21376716]; SB 203580 [PMID 19748465]; SCH772984 [PMID 35123989]; Sinomenine [PMID 37436133]; Tiron [PMID 18032788, 20404319]; U0126 [PMID 19577553, 27107786]; Vitamin D metabolite [PMID 30698894]; aflatoxin B1 [PMID 34396909]; all-trans-retinoic acid [PMID 28130038, 29743969]; alpha phellandrene [PMID 25649747].
BECN1 is affected by alpha-amanitin [PMID 37329965]; amsacrine [PMID 37451322]; anthra[1,9-cd]pyrazol-6(2H)-one [PMID 31421117, 35123989]; aristolochic acid A [PMID 33212167]; arsenite(3-) [PMID 31546213, 33097607, 33535132, 34929507]; astaxanthin [PMID 34439521]; atrazine [PMID 22378314, 26075868, 30084861, 30360616]; azinphos-methyl [PMID 26688254]; bafilomycin A1 [PMID 32645460]; benzo[a]pyrene [PMID 30726812, 32619457]; bis(2-ethylhexyl) phthalate [PMID 36394428]; bisphenol A [PMID 26746108, 28819136, 30228064, 31551937, 34281243, 34439521 and 4 more]; brazilin [PMID 28063998]; buprofezin [PMID 36287832]; butyric acid [PMID 26784903, 28600122]; cadmium dichloride [PMID 29179951, 33127495, 35843418]; caffeine [PMID 30555576]; calciol [PMID 18628207]; calcipotriol [PMID 21228817]; calcitriol [PMID 19748465]; camptothecin [PMID 30266318, 36394428]; cannabidiol [PMID 32060308, 33244087]; cantharidin [PMID 35398186]; carboplatin [PMID 27692344]; carmustine [PMID 15980968].
BECN1 is affected by chloroquine [PMID 25987058, 27692344, 28184909, 32060308, 33070465]; cisplatin [PMID 24799992, 25598344, 25987058, 30365942, 31149761, 32562082 and 2 more]; cobalt dichloride [PMID 23380477]; colistin [PMID 28842171, 30318960, 35378205]; cucurbitacin E [PMID 27106530]; curcumin [PMID 34634291, 36640941]; cycloheximide [PMID 16882451]; cyclosporin A [PMID 20404319, 29567065]; deoxynivalenol [PMID 34677630]; desferrioxamine B [PMID 21742779, 32687844]; dexamethasone [PMID 23111315]; dextran sulfate [PMID 31926917]; dihydromyricetin [PMID 24444546]; diisononyl phthalate [PMID 37976928]; disodium selenite [PMID 25204997]; divinyl sulfone [PMID 24875536]; dorsomorphin [PMID 28025121, 31926917, 32430275, 37329965]; doxorubicin [PMID 19001878, 25997894, 26678157, 26969377, 27666003, 29729358 and 4 more]; embelin [PMID 28722333]; ethanol [PMID 21410490, 24095927, 24492484, 25460735, 34405320]; ethylene glycol bis(2-aminoethyl)tetraacetic acid [PMID 30266318]; fingolimod hydrochloride [PMID 25939952]; fluoxetine [PMID 20503272]; galangin [PMID 25268046]; gingerol [PMID 27451028].
BECN1 is affected by glycerol 2-phosphate [PMID 23111315]; glycochenodeoxycholic acid [PMID 32439580]; gossypetin [PMID 25622137]; graphene oxide [PMID 32430275]; graphite [PMID 25446327]; hexadecanoic acid [PMID 30208301, 33736254]; hydrogen peroxide [PMID 19451193, 20525898, 21742779, 24889822, 27267904, 27451028 and 4 more]; hydroquinone [PMID 28263894, 35302183, 37148176]; imatinib methanesulfonate [PMID 35182693]; iron molecular entity [PMID 28483490]; luteolin [PMID 32268164]; manganese(II) chloride [PMID 23604964, 28856835, 30578841, 30672645]; melatonin [PMID 24799992, 37120089]; menadione [PMID 20044591]; metformin [PMID 35350904]; methamidophos [PMID 26688254]; methamphetamine [PMID 26825372, 31059759, 32035215, 33359793, 34374793, 37567421]; methotrexate [PMID 21678067]; methylisothiazolinone [PMID 29110394]; mitoxantrone [PMID 36216988]; morphine [PMID 20190558]; morpholines [PMID 24875536]; ochratoxin A [PMID 30287338, 36058351]; oleanolic acid [PMID 26612655, 35690101]; oligopeptide [PMID 24875536].
BECN1 is affected by omethoate [PMID 26688254]; omipalisib [PMID 36125241]; p-cresol [PMID 25668154]; paracetamol [PMID 33887374]; paraquat [PMID 20929985, 22292029, 25092649, 26884967, 27220436, 30171970 and 1 more]; patulin [PMID 35772596]; phorbol 13-acetate 12-myristate [PMID 25446327]; platycodin D [PMID 26078792]; potassium iodide [PMID 29923297]; promethazine [PMID 31682805]; pterostilbene [PMID 34405320]; pyrovalerone [PMID 28578026]; quercetin [PMID 25293876]; raloxifene hydrochloride [PMID 25537862]; rotenone [PMID 18032788, 25725130]; rottlerin [PMID 22902833]; salubrinal [PMID 20929985, 33127495]; sepantronium [PMID 31837377]; silicon dioxide [PMID 32061152, 33232774]; sirolimus [PMID 20358864, 21410490, 26648565, 26825372, 27107786, 28025121 and 10 more]; sodium arsenite [PMID 17683884, 19577553, 26432159, 27107786, 28888487, 30123091 and 1 more]; syringic acid [PMID 33548266]; temozolomide [PMID 19567134]; thalidomide [PMID 19567134]; titanium dioxide [PMID 29792337, 30273564].
BECN1 is affected by toosendanin [PMID 34742683]; trifloxystrobin [PMID 27853101]; ursolic acid [PMID 24802810]; valproic acid [PMID 25979313]; vorinostat [PMID 17881280, 20543569]; wortmannin [PMID 21410490]; zoledronic acid [PMID 28871336].
BECN1 is in a complex with ABL1; BCL2 [PMID 16799551]; BCL2L1; FOXO1; FOXO3; HMGB1; ITPR1; NFE2L2; PIK3C3 [PMID 14681455, 16467569, 16799551]; PRKN; SLC7A11; TP53; XPO1.